Reconstructed CCM of S
“Hot standards” for the thermoacidophilic archaeon Sulfolobus solfataricus. Melanie Zaparty, et al. Extremophiles. 2010 Jan;14(1):119-142. PMC2797409, Fig. 3

Reconstructed CCM of S. solfataricus. Identified CCM reactions (enzyme abbreviations boxed) involved in the branched ED and the EMP pathway [reactions numbered, corresponding to Table )], the citric acid cycle including the glyoxylate shunt (dotted arrow) the reversed ribulose monophosphate pathway, C3/C4 conversions (dashed arrow) as well as glycogen and trehalose metabolism. Intermediates: DHAP dihydroxy acetonephosphate, Ery4P erythrose 4-phosphate, F6P fructose 6-phosphate, fructose 1,6P2, fructose 1,6-bisphosphate, GAP glyceraldehyde 3-phosphate, G6P glucose 6-phosphate, KD(P)G 2-Keto-3-deoxy-6-(phospho)gluconate, KD(P)Gal 2-Keto-3-deoxy-6-(phospho)galactonate. Enzymes (including EC number): ACN aconitase (EC 4.2.1.3), CS citrate synthase (EC 2.3.3.1), ENO enolase (6; EC 4.2.1.11), FBPA fructose-1,6-bisphosphate aldolase (EC 4.1.2.13), FBPase fructose-1,6-bisphosphatase (EC 3.1.3.11), FumR fumarate hydratase (EC 4.2.1.2), GA glucan-1,4-α-glucosidase (EC 3.2.1.3), GAD gluconate dehydratase (2; EC 4.2.1.39), GADH glyceraldehyde dehydrogenase (4; EC 1.2.1.3), GAPDH glyceraldehyde-3-phosphate dehydrogenase (9; EC 1.2.1.12/13), GAPN non-phosphorylating GAP dehydrogenase (11; EC 1.2.1.9), GDH glucose dehydrogenase (1A; EC 1.1.47), GK glycerate kinase (5; EC 2.7.1-), GL gluconolactonase (1B; EC 3.1.17), GLGA glycogen synthase (EC 2.4.1.11), GLGP glycogen phosphorylase (EC 2.4.1.1), ICL isocitrate lyase (EC 4.1.3.1), IDH isocitrate dehydrogenase (EC 1.1.1.41), KD(P)GA KD(P)G aldolase (3; active on KDG as well as KDPG; EC 4.1.2.-), KDGK KDG kinase (8; EC 2.7.1.45), MAE malic enzyme (EC 1.1.1.38), MDH malate dehydrogenase (EC 1.1.1.37), MS malate synthase (EC 2.3.3.9), OOR α-oxoglutarate ferredoxin oxidoreductase (EC 1.2.7.3), PEPC PEP carboxylase (EC 4.1.1.31), PEPCK PEP carboxykinase (EC 4.1.1.32), PEPS phosphoenolpyruvate synthetase (13; EC 2.7.9.2), PGAM phosphoglycerate mutase (12; EC 5.4.2.1), PGI glucose-6-phosphate isomerase (EC 5.3.1.9), PGK phosphoglycerate kinase (10; EC 2.7.2.3), PGM phosphoglucomutase (EC 5.4.2.2), PHI/HPS 3-hexulose-6-phosphate isomerase/3-hexulose-6-phosphate synthase (EC 5.-.-.-/4.1.2.-), PK pyruvate kinase (7; EC 2.7.1.40), POR pyruvate synthase (EC 1.2.7.1), PRS ribose phosphate pyrophosphokinase (EC 2.7.6.1), PYC pyruvate carboxylase (EC 6.4.1.1), RBSK ribokinase (EC 2.7.1.15), RPI ribose-5-phosphate isomerase (EC 5.3.1.6), SDH succinate dehydrogenase (EC1.3.99.1), Succ-CoA Syn succinyl-cenzymA synthetase (EC 6.2.1.5), TIM triosephosphate isomerase (EC 5.3.1.1), TK transketolase (EC 2.2.1.1), TreT trehalose glycosyltransferring synthase (2.4.1.B2), TreY maltooligosyltrehalose synthase (EC 5.4.99.15), TreZ trehalose hydrolase (EC 3.2.1.141)

Text mining of the figure suggests these Homo sapiens genes: WNK3, GAPDH, GK5, POR, PEPC, CS, HLA-DRB1
